Organism: Homo sapiens
Source: CORUM
Cell line: HeLa cells
Purification: x-ray crystallography
Reference: PMID 26363069

Subunits (2):
- GOLGA2 (golgin A2): Golgin subfamily A member 2
- GORASP1 (golgi reassembly stacking protein 1): Golgi reassembly-stacking protein 1

Complex: GM130-GRASP65 complex
